EC 1.2.1.105: 2-oxoglutarate dehydrogenase system (BRENDA) (part 5 of 6)

Source tissue:
- N2a cells; Mus musculus [Jeitner 2005, Gibson 2005]
- adrenals; Bos taurus [Strumilo 2005]
- tenfold increase in 2-oxoglutarate dehydrogenase complex activity between the amoeba stage and the aggregation stage, 2fold increase between the aggregation stage and the sorocarp stage; Dictyostelium discoideum [Heckert 1989]
- AGS cell; Homo sapiens [Lu 2019]
- astrocyte; Mus musculus, Rattus norvegicus [Waagepetersen 2006, Araujo 2013]
- brain; Rattus norvegicus, Homo sapiens, Bos taurus, Mus musculus [Shen 2000, Xin 2000, Faff-Michalak 1993, Huang 2003, Jiang 2002, Jeitner 2005, Bunik 2005, Bunik 2006, Santos 2006, Gibson 2005, Tretter 2005, Shi 2008, Bunik 2008, Tsepkova 2017]
- brain (diminished activities in regions with severe pathology, as well as in areas of minimal pathology, activity declines with the severity of disease); Homo sapiens [Gibson 2005]
- brain (endothelial cells have about six times higher activity than do brain microglial cells or neurons); Homo sapiens [Gibson 2000]
- brain (forebrain); Rattus norvegicus [McNaught 1995]
- brain (neurons that appear slectively vulnerable in human temporal cortex in Alzheimer's disease are enriched in the 2-oxoglutarate dehydrogenase complex); Homo sapiens [Sheu 1999]
- brain (postnatal increase of activity); Rattus norvegicus [Iwata 1988]
- brain stem; Rattus norvegicus [Tsepkova 2017]
- breast; Columba livia [Strumilo 2005]
- cerebellum; Mus musculus, Homo sapiens, Rattus norvegicus [Waagepetersen 2006, Santos 2006, Gibson 2005, Tsepkova 2017]
- cerebral cortex; Mus musculus, Rattus norvegicus [Waagepetersen 2006, Tsepkova 2017]
- culture medium; Homo sapiens [Bunik 2005]
- epidermis (guard cell-enriched epidermal fragments, higher expression levels of isoform 2-OGDH1 than isoform 2-OGDH2); Arabidopsis thaliana [Condori-Apfata 2019]
- fibroblast; Homo sapiens [Huang 2003, Bunik 2005]
- flower (isoform E1-OGDH2 is slightly more expressed in cauline leaf and flowers); Arabidopsis thaliana [Condori-Apfata 2019]
- forebrain; Rattus norvegicus [Tretter 2005]
- gastric cancer cell; Homo sapiens [Lu 2019]
- gastric epithelial cell; Homo sapiens [Lu 2019]
- heart; Sus scrofa, Bos taurus, Homo sapiens, Rattus norvegicus, Bison bison [Yeaman 1986, Reed 1970, Sanadi 1969, Majamaa 1985, Gupta 1980, Gupta 1979, McMinn 1977, Hirashima 1967, Kanzaki 1969, Tanaka 1972, Brown 2000, Strumilo 2002, Jeitner 2005, Strumilo 2005, Gibson 2005, Tretter 2005, Applegate 2008, Armstrong 2014, Koike 1971, Strumilo 2015]
- heart overall reaction activities of the PDH and OGDH complexes are very high, in order of heart > abdominal skeletal muscle > kidney. Their gene expression is strongest in heart and skeletal muscle; Homo sapiens [Koike 2001]
- HEK-293 cell (The HEK-293 subline E2k-67 shows about 30% reduced KGDHC activity; control line E2k-100); Homo sapiens [Shi 2009]
- HEK-293T cell; Homo sapiens [Habelhah 2004]
- HeLa cell; Homo sapiens [Habelhah 2004, Bailey 2020]
- hepatoma cell; Rattus norvegicus [Murphy 1988]
- hippocampus; Rattus norvegicus [Zuendorf 2009]
- kidney; Sus scrofa, Bos taurus [Reed 1970, Lawlis 1981, Zhang 2006, Strumilo 2005, Gibson 2005]
- kidney overall reaction activities of the PDH and OGDH complexes are very high, in order of heart > abdominal skeletal muscle > kidney. Their gene expression is strongest in heart and skeletal muscle; Homo sapiens [Koike 2001]
- leaf (young, mature, senescent leaves, lesaf blade and midrib, show higher expression levels of isoform 2-OGDH1 than isoform 2-OGDH2. Isoform E1-OGDH2 is slightly more expressed in cauline leaf and flowers); Arabidopsis thaliana [Condori-Apfata 2019]
- liver; Rattus norvegicus, Mus musculus [Murphy 1988, Gibson 2005, Pankotai 2009]
- liver (postnatal increase of activity); Rattus norvegicus [Iwata 1988]
- LLC-PK1 cell; Sus scrofa [Zhang 2006]
- microglia; Homo sapiens [Jeitner 2005]
- muscle; Columba livia [Strumilo 2005]
- muscle (breast muscle); Pigeon [Biryukov 1996]
- mycelium (highest activity found in rapidly growing mycelium, glucose-NH4+ or glucose-peptone medium); Aspergillus niger [Meixner-Monori 1985]
- myocardium; Bos taurus [Strumilo 2002]
- Neuro-2a cell (neuroblastoma cells); Mus musculus [Jeitner 2005]
- neuron; Homo sapiens, Rattus norvegicus, Mus musculus [Jeitner 2005, Tretter 2005, Gibson 2015]
- neuron (cerebellar granule neurons); Mus musculus [Santos 2006]
- neuron (hippocampal neuron); Rattus norvegicus [Zuendorf 2009]
- ovary; Mesocricetus auratus [Gibson 2005]
- PC-12 cell; Rattus norvegicus [Gibson 2005]
- renal cortex; Sus scrofa [Pawelczyk 1992]
- root (higher expression levels of isoform 2-OGDH1 than isoform 2-OGDH2); Arabidopsis thaliana [Condori-Apfata 2019]
- seedling; Arabidopsis thaliana [Araujo 2013]
- SGC-7901 cell; Homo sapiens [Lu 2019]
- skeletal muscle; Urocitellus richardsonii [Green 2020]
- skeletal muscle overall reaction activities of the PDH and OGDH complexes are very high, in order of heart > abdominal skeletal muscle > kidney. Their gene expression is strongest in heart and skeletal muscle; Homo sapiens [Koike 2001]
- tuber; Solanum tuberosum [Aevarsson 2000, Araujo 2008, Millar 1999]

Post-translational modification:
- resulting in loss of enzyme complex activity; Homo sapiens [Jeitner 2005]
- proteolytic modification (enzyme contains a mitochondrial targeting sequence which is cleaved off in the mitochondria resulting in the mature enzyme); Homo sapiens [Habelhah 2004]

Variants:
- component E1 has two potential Ca2+ -binding sites, site 1 (D114ADLD) and site 2 (E139SDLD). A variant in site 1 (sequence of site 1 is replaced by A114AALA) exhibits an almost complete loss of Ca2+ activation. A variant in site 2 (sequence is replaced with A139SALA) shows no measurable change in Ca2+ sensitivity; Sus scrofa, Homo sapiens [Armstrong 2014]
- engineering of the E1 component to accept substrates lacking the 5-carboxylate group. Residue H260 is required for substrate recognition, but H298 can be replaced by hydrophobic residues of similar molecular volume; Escherichia coli [Shim 2011]
- heterozygous knockout mice deficient in the E3 subunit produce significantly less H2O2 than mitochondria form their littermate wild-type mice; Mus musculus [Tretter 2005]
- patients bearing the APP670/671 mutation show declined KGDHC activity; Homo sapiens [Gibson 2005]
- siah2 is the RING finger ubiquitin-protein isopeptide ligase 2, 2-oxoglutarate dehydrogenase component E2 expression and activity are elevated in siah2-/- cells deficient in siah2 expression compared to siah2+/+ cells; Homo sapiens [Habelhah 2004]
- thiamine diphosphate deficiency diminishes KGDHC activity, knockouts of eNOS or ICAM-1 diminish oxidative stress and reduce neuronal death in thiamine-deficient mice, knockouts of E3 have diminished KGDHC in brain and liver; Mus musculus [Gibson 2005]
- D114A (mutation in component E1, a 6fold decrease in sensitivity for Ca2+); Sus scrofa, Homo sapiens [Armstrong 2014]
- H260A (mutation drastically reduces catalytic activity); Escherichia coli [Shim 2011]
- H260E (mutation drastically reduces catalytic activity); Escherichia coli [Shim 2011]
- H260E/H298N (almost 20fold decrease in kcat/Km vlaue); Escherichia coli [Shim 2011]
- H298A (mutation drastically reduces catalytic activity); Escherichia coli [Shim 2011]
- H298D (mutant accepts unnatural substrate 2-oxovalerate); Escherichia coli [Shim 2011]
- H298L (mutant accepts unnatural substrate 2-oxovalerate); Escherichia coli [Shim 2011]
- H298T (mutant accepts unnatural substrate 2-oxovalerate); Escherichia coli [Shim 2011]
- H298V (mutant accepts unnatural substrate 2-oxovalerate); Escherichia coli [Shim 2011]

Subunits:
- biochemical and microsopic data indicate that the complex is a mosaic comprising 1 molecule of lipoate succinyltransferase, 6 molecules of 2-oxoglutarate dehydrogenase and 6 molecules of lipoamide dehydrogenase; Sus scrofa [Tanaka 1972]
- in solution at pH 7.0, the 2-oxoglutarate dehydrogenase component exists as a stable dimer; Escherichia coli [Pettit 1973]
- multienzyme complex structure; Escherichia coli, Geobacillus stearothermophilus, Pseudomonas putida, Azotobacter vinelandii [Perham 2002]
- structure of the 2-oxoglutarate dehydrogenase complex: E1 (EC 1.2.4.2): 12 subunits per complex (each with 113000 Da), E2 (EC 2.3.1.61): 24 subunits per complex (each with 48000 Da), E3 (EC 1.8.1.4): 12 subunits per complex (each with 55000 Da); Sus scrofa [Yeaman 1986]
- the complex constists of 12 chains of E1, EC 1.2.4.2, 12 chains of E2, EC 2.3.1.61 and 12 chains of E3, EC 1.8.1.4; Komagataeibacter xylinus [De Kok 1980]
- the native enzyme complex has a polyhedral structure with a diameter of about 260 A, electron microscopy; Sus scrofa [Koike 1971]
- x * 103000, 2-oxoglutarate dehydrogenase subunit, SDS-PAGE; Azotobacter vinelandii [Bunik 2000]
- x * 105000, SDS-PAGE; Solanum tuberosum [Aevarsson 2000]
- x * 110000, SDS-PAGE of recombinant component E1; Sus scrofa, Homo sapiens [Armstrong 2014]
- x * 52000, E2, SDS-PAGE; Homo sapiens [Habelhah 2004]
- x * 52900, 2-oxoglutarate dehydrogenase subunit E1, SDS-PAGE; Neurospora crassa [Bessam 1989]
- multimer (x * 160000, x * 56200, x * 55600, x * 52600, SDS-PAGE); Neurospora crassa [Mareck 1986]
- multimer (x * 48000, x * 50000, i.e. dihydrolipoamide succinyltransferases, x * 105000, i.e. 2-oxoglutarate dehydrogenase subunit, plus minor amounts of E3 polypeptides of 57000 and 58000 Da, SDS-PAGE); Solanum tuberosum [Millar 1999]
- tetramer (4 * 100000, active 2-oxoglutarate dehydrogenase component, SDS-PAGE); Komagataeibacter xylinus [De Kok 1980]

Molecular weight:
- 2400000 Da is the MW of the 2-oxoglutarate dehydrogenase complex; Escherichia coli [Reed 1969]
- 2470000 Da is the MW of the 2-oxoglutarate dehydrogenase complex, sucrose density gradient centrifugation; Escherichia coli [Pettit 1973]
- 2600000 Da is the MW of the 2-oxoglutarate dehydrogenase complex, calculation from sedimentation and diffusion data; Komagataeibacter xylinus [De Kok 1980]
- 2700000 is the MW of the 2-oxoglutarate dehydrogenase complex, gel filtration; Sus scrofa [Hirashima 1967]
- 2800000 Da is the MW of the 2-oxoglutarate dehydrogenase complex, calculation from sedimentation and diffusion data; Sus scrofa [Hirashima 1967]
- 100000 Da (4 * 100000, active 2-oxoglutarate dehydrogenase component, SDS-PAGE); Komagataeibacter xylinus [De Kok 1980]
- 103000 Da (x * 103000, 2-oxoglutarate dehydrogenase subunit, SDS-PAGE); Azotobacter vinelandii [Bunik 2000]
- 105000 Da (x * 105000, SDS-PAGE); Solanum tuberosum [Aevarsson 2000]
- 190000 Da (2-oxoglutarate dehydrogenase component, equilibrium sedimentation); Escherichia coli [Pettit 1973]
- 360000 Da (active 2-oxoglutarate dehydrogenase component, gel filtration); Komagataeibacter xylinus [De Kok 1980]
- 50000 Da (SDS-PAGE); Rattus norvegicus [Applegate 2008]
- 52000 Da (x * 52000, E2, SDS-PAGE); Homo sapiens [Habelhah 2004]
- 52900 Da (x * 52900, 2-oxoglutarate dehydrogenase subunit E1, SDS-PAGE); Neurospora crassa [Bessam 1989]
- 7000000 Da is the MW of the 2-oxoglutarate dehydrogenase complex, gel filtration; [Brevibacterium] flavum [Shiio 1980]

pH optimum:
- 6.5 (2-oxoglutarate dehydrogenase reaction); Sus scrofa [Hirashima 1967]
- 6.6-7.4; Sus scrofa [Tretter 2005]
- 6.7 (oxidation of 2-oxo-4-hydroxyglutarate or 2-oxoglutarate by the 2-oxoglutarate dehydrogenase complex); Sus scrofa [Gupta 1979]
- 7.2 (2-oxoglutarate dehydrogenase complex); Saccharomyces cerevisiae [Hirabayashi 1971]
- 7.2-7.4; Mus musculus [Tretter 2005]
- 7.3-7.6 (2-oxoglutarate dehydrogenase complex); Komagataeibacter xylinus [Kornfeld 1977]
- 7.4 (assay at); Rattus norvegicus, Homo sapiens, Sus scrofa [Jiang 2002, Habelhah 2004, Jeitner 2005]
- 7.4 (in vivo assay at, N2a cells); Homo sapiens [Jeitner 2005]
- 7.4-7.6 (at 0.05 M ionic strength); Sus scrofa [Pawelczyk 1992]
- 7.5 (2-oxoglutarate dehydrogenase complex); Neurospora crassa [Bessam 1989]
- 7.6 (assay at); Bos taurus [Strumilo 2002]
- 7.8 (at 0.15 M ionic strength); Sus scrofa [Pawelczyk 1992]
- 8; Escherichia coli [Gupta 1979]
- 8 (2-oxoglutarate dehydrogenase complex); Aspergillus niger [Meixner-Monori 1985]
- 8 (oxidation of 2-oxo-4-hydroxyglutarate or 2-oxoglutarate by the 2-oxoglutarate dehydrogenase complex); Sus scrofa [Gupta 1979]
- 8-8.5 (2-oxoglutarate dehydrogenase complex); Dictyostelium discoideum [Heckert 1989]

pH range:
- 5.7-6; Bos taurus [Bunik 2005]
- 6.5-8 (pH 6.5: about 40% of maximal activity, pH 8.0: about 50% of maximal activity, 2-oxoglutarate dehydrogenase complex); Saccharomyces cerevisiae [Hirabayashi 1971]
- 6.5-8.5 (pH 6.5: about 25% of maximal activity, pH 8.5: about 30% of maximal activity, 2-oxoglutarate dehydrogenase complex); Neurospora crassa [Bessam 1989]
- 6.6-8.4 (about 50% of maximal activity at pH 6.6 and at pH 8.4, 2-oxoglutarate dehydrogenase complex); Komagataeibacter xylinus [Kornfeld 1977]
- 7-8.5 (pH 7.0: about 70% of maximal activity, pH 8.5: about 70% of maximal activity, 2-oxoglutarate dehydrogenase complex); Aspergillus niger [Meixner-Monori 1985]

Temperature optimum:
- 30 °C (assay at); Rattus norvegicus, Bos taurus [Jiang 2002, Strumilo 2002]
- 30-35 °C (2-oxoglutarate dehydrogenase activity); Sus scrofa [Hirashima 1967]
- 35 °C (2-oxoglutarate dehydrogenase complex); Neurospora crassa [Bessam 1989]
- 37 °C (assay at); Sus scrofa [Jeitner 2005]
- 37 °C (in vivo assay at, N2a cells); Homo sapiens [Jeitner 2005]

Temperature range:
- 20-45 °C (20°C: about 35% of maximal activity, 45°C: about 20% of maximal activity, 2-oxoglutarate dehydrogenase complex); Neurospora crassa [Bessam 1989]

Thermal stability:
- 21 °C (60 min, about 65% loss of activity, 2-oxoglutarate dehydrogenase complex); Neurospora crassa [Bessam 1989]
- 30 °C (60min, about 80% loss of activity, 2-oxoglutarate dehydrogenase complex); Neurospora crassa [Bessam 1989]
- 4 °C (60 min, stable, 2-oxoglutarate dehydrogenase complex); Neurospora crassa [Bessam 1989]

Stability:
- 2-oxoglutarate dehydrogenase complex is stabilized by glycerol, Mg2+ and thiamine diphosphate; [Brevibacterium] flavum [Shiio 1980]
- 2-oxoglutarate stabilizes against dilution; Aspergillus niger [Meixner-Monori 1985]
- successive freeze-thawing cycles of the 2-oxoglutarate dehydrogenase complex leads to complete inactivation; Neurospora crassa [Bessam 1989]
- vigorous sonication of the 2-oxoglutarate dehydrogenase complex lead to complete inactivation; Neurospora crassa [Bessam 1989]

Storage:
- -80°C, 2-oxoglutarate dehydrogenase complex, 5-15% loss of activity after several months; Solanum tuberosum [Aevarsson 2000]

Crystal structure:
- electron cryotomography, shows that the E1 and E3 subunits of the complex are flexibly tethered about 11 nm away from the E2 core; Escherichia coli [Murphy 2005]
- solution structure of a 51-residue synthetic peptide comprising the dihydrolipoamide dehydrogenase (E3)-binding domain of the dihydrolipoamide succinyltransferase (E2) core of the 2-oxoglutarate dehydrogenase multienzyme complex; Escherichia coli [Robien 1992]
- structure of the component E2 catalytic domain, to 3.0 A resolution using molecular replacement. The active site is located in the middle of a channel formed at the interface between two 3fold related subunits. Active-site residues are His375 and Thr323 and Asp379. Binding of the substrates to E2 catalytic domain is proposed to induce a change in the conformation of Asp379, allowing this residue to form a salt bridge with Arg 184. Residues Ser330, Ser333, and His348 form the succinyl-binding pocket; Escherichia coli [Knapp 1998]

References:
[Yeaman 1986] Yeaman, S.J. The mammalian 2-oxoacid dehydrogenases: a complex family (1986), Trends Biochem. Sci., 11, 293-296.
[Reed 1970] Reed, L.J.; Cox, D.J. Multienzyme complexes (1970), The Enzymes, 3rd Ed. (Boyer, P. D. , ed. ), 1, 213-240.
[Heckert 1989] Heckert, L.L.; Butler, M.H.; Reimers, J.M.; Albe, K.R.; Wright, B.E. Purification and characterization of the 2-oxoglutarate dehydrogenase complex from Dictyostelium discoideum (1989), J. Gen. Microbiol., 135, 155-161.
[Bessam 1989] Bessam, H.; Mareck, A.M.; Foucher, B. Neurospora crassa alpha-ketoglutarate dehydrogenase complex: description, resolution of components and catalytic properties (1989), Biochim. Biophys. Acta, 990, 66-72.
[Reed 1969] Reed, L.J.; Mukherjee, B.B. alpha-Ketoglutarate dehydrogenase complex from Escherichia coli (1969), Methods Enzymol., 13, 55-61.
[Sanadi 1969] Sanadi, D.R. alpha-Ketoglutarate dehydrogenase from pig heart (1969), Methods Enzymol., 13, 52-55.
[Murphy 1988] Murphy, A.N.; Kelleher, J.K.; Fiskum, G. Calcium sensitive isocitrate and 2-oxoglutarate dehydrogenase activities in rat liver and AS-30D hepatoma mitochondria (1988), Biochem. Biophys. Res. Commun., 157, 1218-1255.
[Iwata 1988] Iwata, H.; Tonomura, H.; Matsuda, T. Transketolase and 2-oxoglutarate dehydrogenase activities in the brain and liver of the developing rat (1988), Experientia, 44, 780-781.
[Majamaa 1985] Majamaa, K.; Turpeenniemi-Hujanen, T.M.; Latipää, P.; Gunzler, V.; Hanauske-Abel, H.M.; Hassinen, I.E.; Kivirikko, K.I. Differences between collagen hydroxylases and 2-oxoglutarate dehydrogenase in their inhibition by structural analogues of 2-oxoglutarate (1985), Biochem. J., 229, 127-133.
[Meixner-Monori 1985] Meixner-Monori, B.; Kubicek, C.P.; Habison, A.; Kubicek-Pranz, E.M.; Roehr, M. Presence and regulation of the alpha-ketoglutarate dehydrogenase multienzyme complex in the filamentous fungus Aspergillus niger (1985), J. Bacteriol., 161, 265-271.
[Lawlis 1981] Lawlis, V.B.; Roche, T.E. Inhibition of bovine kidney alpha-ketoglutarate dehydrogenase complex by reduced nicotinamide adenine dinucleotide in the presence or absence of calcium ion and effect of adenosine 5'-diphosphate on reduced nicotinamide adenine dinucleotide inhibition (1981), Biochemistry, 20, 2319-2324.
[Shiio 1980] Shiio, I.; Ujigawa-Takeda, U. Presence and regulation of alphe-ketoglutarate dehydrogenase complex in a glutamate-producing bacterium Brevibacterium flavum (1980), Agric. Biol. Chem., 44, 1897-1904.
[De Kok 1980] De Kok, A.; Kornfeld, S.; Benziman, M.; Milner, Y. Subunit composition and partial reactions of the 2-oxoglutarate dehydrogenase complex of Acetobacter xylinum (1980), Eur. J. Biochem., 106, 49-58.
[Gupta 1980] Gupta, S.C.; Dekker, E.E. Evidence for the identity and some comparative properties of alpha-ketoglutarate and 2-keto-4-hydroxyglutarate dehydrogenase activity (1980), J. Biol. Chem., 255, 1107-1112.
[Gupta 1979] Gupta, S.C.; Dekker, E.E. Oxidation of 2-keto-4-hydroxyglutarate by pig heart and Escherichia coli alpha-ketoglutarate dehydrogenase complex (1979), Arch. Biochem. Biophys., 192, 324-326.
[McMinn 1977] McMinn, C.L.; Ottaway, J.H. Studies on the mechanism and kinetics of the 2-oxoglutarate dehydrogenase system from pig heart (1977), Biochem. J., 161, 569-581.
[Kornfeld 1977] Kornfeld, S.; Benziman, M.; Milner, Y. alpha-Ketoglutarate dehydrogenase complex of Acetobacter xylinum. Purification and regulatory properties (1977), J. Biol. Chem., 252, 2940-2947.
[Hirashima 1967] Hirashima, M.; Hayakawa, T.; Koike, M. Mammalian alpha-keto acid dehydrogenase complexes. II. An improved procedure for the preparation of 2-oxoglutarate dehydrogenase complex from pig heart muscle (1967), J. Biol. Chem., 242, 902-907.
[Kanzaki 1969] Kanzaki, T.; Hayakawa, T.; Hamada, M.; Fukuyoshi, Y.; Koike, M. Mammalian alpha-keto acid dehydrogenase complexes. IV. Substrate specificities and kinetic properties of the pig heart pyruvate and 2-oxoglutarate dehydrogenase complexes (1969), J. Biol. Chem., 244, 1183-1187.
[Tanaka 1972] Tanaka, N.; Koike, K.; Hamada, M.; Otsuka, K.; Suematsu, T.; Koike, M. Mammalian alpha-keto acid dehydrogenase complexes. VII. Resolution and reconstitution of the pig heart 2-oxoglutarate dehydrogenase complex (1972), J. Biol. Chem., 247, 4043-4049.
[Pettit 1973] Pettit, F.H.; Hamilton, L.; Munk, P.; Namihira, G.; Eley, M.H.; Willms, C.R.; Reed, L.J. alpha-Keto acid dehydrogenase complexes. XIX. Subunit structure of the Escherichia coli alpha-ketoglutarate dehydrogenase complex (1973), J. Biol. Chem., 248, 5282-5290.
[Hirabayashi 1971] Hirabayashi, T.; Harada, T. Isolation and properties of alpha-ketoglutarate dehydrogenase complex from bakers yeast (Saccharomyces cerevisiae) (1971), Biochem. Biophys. Res. Commun., 45, 1369-1375.
[Brown 2000] Brown, A.M.; Kristal, B.S.; Effron, M.S.; Shestopalov, A.I.; Ullucci, P.A.; Sheu, K.F.; Blass, J.P.; Cooper, A.J. Zn2+ inhibits alpha-ketoglutarate-stimulated mitochondrial respiration and the isolated alpha-ketoglutarate dehydrogenase complex (2000), J. Biol. Chem., 275, 13441-13447.
[Shen 2000] Shen, X.M.; Li, H.; Dryhurst, G. Oxidative metabolites of 5-S-cysteinyldopamine inhibit the alpha-ketoglutarate dehydrogenase complex: possible relevance to the pathogenesis of Parkinson's disease (2000), J. Neural Transm., 107, 959-978.
[Xin 2000] Xin, W.; Shen, X.M.; Li, H.; Dryhurst, G. Oxidative metabolites of 5-S-cysteinylnorepinephrine are irreversible inhibitors of mitochondrial complex I and the alpha-ketoglutarate dehydrogenase and pyruvate dehydrogenase complexes: possible implications for neurodegenerative brain disorders (2000), Chem. Res. Toxicol., 13, 749-760.
[McNaught 1995] McNaught, K.S.; Altomare, C.; Cellamare, S.; Carotti, A.; Thull, U.; Carrupt, P.A.; Testa, B.; Jenner, P.; Marsden, C.D. Inhibition of alpha-ketoglutarate dehydrogenase by isoquinoline derivatives structurally related to 1-methyl-4-phenyl-1,2,3,6-tetrahydropyridine (MPTP) (1995), NeuroReport, 6, 1105-1108.
[Faff-Michalak 1993] Faff-Michalak, L.; Albrecht, J. The two catalytic components of the 2-oxoglutarate dehydrogenase complex in rat cerebral synaptic and nonsynaptic mitochondria: Comparison of the response to in vitro treatment with ammonia, hyperammonemia, and hepatic encephalopathy (1993), Neurochem. Res., 18, 119-123.
[Gibson 2000] Gibson, G.E.; Park, L.C.H.; Sheu, K.F.R.; Blass, J.P.; Calingasan, N.Y. The alpha-ketoglutarate dehydrogenase complex in neurodegeneration (2000), Neurochem. Int., 36, 97-112.
[Aevarsson 2000] Aevarsson, A.; Chuang, J.L.; Wynn, R.M.; Turley, S.; Chuang, D.T.; Hol, W.G.J. Crystal structure of human branched-chain alpha-ketoacid dehydrogenase and the molecular basis of multienzyme complex deficiency in maple syrup urine disease (2000), Structure, 8, 277-291.
[Sheu 1999] Sheu, K.F.R.; Blass, J.P. The alpha-ketoglutarate dehydrogenase complex (1999), Ann. N. Y. Acad. Sci., 893, 61-78.
[Biryukov 1996] Biryukov, A.I.; Bunik, V.I.; Zhukov, Y.N.; Khurs, E.N.; Khomutov, R.M. Succinyl phosphonate inhibits alpha-ketoglutarate oxidative decarboxylation, catalyzed by alpha-ketoglutarate dehydrogenase complexes from E. coli and pigeon breast muscle (1996), FEBS Lett., 382, 167-170.
[Bunik 2000] Bunik, V.; Westphal, A.H.; de Kok, A. Kinetic properties of the 2-oxoglutarate dehydrogenase complex from Azotobacter vinelandii evidence for the formation of a precatalytic complex with 2-oxoglutarate (2000), Eur. J. Biochem., 267, 3583-3591.
[Perham 2002] Perham, R.N.; Jones, D.D.; Chauhan, H.J.; Howard, M.J. Substrate channeling in 2-oxo acid dehydrogenase multienzyme complexes (2002), Biochem. Soc. Trans., 30, 47-51.
[Huang 2003] Huang, H.M.; Zhang, H.; Xu, H.; Gibson, G.E. Inhibition of the alpha-ketoglutarate dehydrogenase complex alters mitochondrial function and cellular calcium regulation (2003), Biochim. Biophys. Acta, 1637, 119-126.
[Jiang 2002] Jiang, X.R.; Dryhurst, G. Inhibition of the alpha-ketoglutarate dehydrogenase and pyruvate dehydrogenase complexes by a putative aberrant metabolite of serotonin, tryptamine-4,5-dione (2002), Chem. Res. Toxicol., 15, 1242-1247.
[Habelhah 2004] Habelhah, H.; Laine, A.; Erdjument-Bromage, H.; Tempst, P.; Gershwin, M.E.; Bowtell, D.D.; Ronai, Z. Regulation of 2-oxoglutarate (alpha-ketoglutarate) dehydrogenase stability by the RING finger ubiquitin ligase Siah (2004), J. Biol. Chem., 279, 53782-53788.
[Strumilo 2002] Strumilo, S.; Czygier, M.; Kondracikowska, J.; Dobrzyn, P.; Czerniecki, J. Kinetic and spectral investigation of allosteric interaction of coenzymes with 2-oxo acid dehydrogenase complexes (2002), J. Mol. Struct., 614, 221-226.
[Jeitner 2005] Jeitner, T.M.; Xu, H.; Gibson, G.E. Inhibition of the alpha-ketoglutarate dehydrogenase complex by the myeloperoxidase products, hypochlorous acid and mono-N-chloramine (2005), J. Neurochem., 92, 302-310.
[Bunik 2005] Bunik, V.I.; Denton, T.T.; Xu, H.; Thompson, C.M.; Cooper, A.J.; Gibson, G.E. Phosphonate analogues of alpha-ketoglutarate inhibit the activity of the alpha-ketoglutarate dehydrogenase complex isolated from brain and in cultured cells (2005), Biochemistry, 44, 10552-10561.
[Zhang 2006] Zhang, L.; Cooper, A.J.; Krasnikov, B.F.; Xu, H.; Bubber, P.; Pinto, J.T.; Gibson, G.E.; Hanigan, M.H. Cisplatin-induced toxicity is associated with platinum deposition in mouse kidney mitochondria in vivo and with selective inactivation of the alpha-ketoglutarate dehydrogenase complex in LLC-PK1 cells (2006), Biochemistry, 45, 8959-8971.
[Strumilo 2005] Strumilo, S. Short-term regulation of the alpha-ketoglutarate dehydrogenase complex by energy-linked and some other effectors (2005), Biochemistry, 70, 726-729.
[Bunik 2006] Bunik, V.I.; Raddatz, G.; Wanders, R.J.; Reiser, G. Brain pyruvate and 2-oxoglutarate dehydrogenase complexes are mitochondrial targets of the CoA ester of the Refsum disease marker phytanic acid (2006), FEBS Lett., 580, 3551-3557.
[Waagepetersen 2006] Waagepetersen, H.S.; Hansen, G.H.; Fenger, K.; Lindsay, J.G.; Gibson, G.; Schousboe, A. Cellular mitochondrial heterogeneity in cultured astrocytes as demonstrated by immunogold labeling of alpha-ketoglutarate dehydrogenase (2006), Glia, 53, 225-231.
[Santos 2006] Santos, S.S.; Gibson, G.E.; Cooper, A.J.; Denton, T.T.; Thompson, C.M.; Bunik, V.I.; Alves, P.M.; Sonnewald, U. Inhibitors of the alpha-ketoglutarate dehydrogenase complex alter [1-13C]glucose and [U-13C]glutamate metabolism in cerebellar granule neurons (2006), J. Neurosci. Res., 83, 450-458.
[Gibson 2005] Gibson, G.E.; Blass, J.P.; Beal, M.F.; Bunik, V. The alpha-ketoglutarate-dehydrogenase complex: a mediator between mitochondria and oxidative stress in neurodegeneration (2005), Mol. Neurobiol., 31, 43-63.
[Tretter 2005] Tretter, L.; Adam-Vizi, V. alpha-Ketoglutarate dehydrogenase: a target and generator of oxidative stress (2005), Philos. Trans. R. Soc. Lond. B Biol. Sci., 360, 2335-2345.
[Applegate 2008] Applegate, M.A.; Humphries, K.M.; Szweda, L.I. Reversible inhibition of alpha-ketoglutarate dehydrogenase by hydrogen peroxide: glutathionylation and protection of lipoic acid (2008), Biochemistry, 47, 473-478.
[Shi 2008] Shi, Q.; Xu, H.; Kleinman, W.A.; Gibson, G.E. Novel functions of the alpha-ketoglutarate dehydrogenase complex may mediate diverse oxidant-induced changes in mitochondrial enzymes associated with Alzheimers disease (2008), Biochim. Biophys. Acta, 1782, 229-238.
[Bunik 2008] Bunik, V.I.; Degtyarev, D. Structure-function relationships in the 2-oxo acid dehydrogenase family: substrate-specific signatures and functional predictions for the 2-oxoglutarate dehydrogenase-like proteins (2008), Proteins, 71, 874-890.
[Shi 2009] Shi, Q.; Risa, O.; Sonnewald, U.; Gibson, G.E. Mild reduction in the activity of the alpha-ketoglutarate dehydrogenase complex elevates GABA shunt and glycolysis (2009), J. Neurochem., 109 Suppl 1, 214-221.
[Pankotai 2009] Pankotai, E.; Lacza, Z.; Muranyi, M.; Szabo, C. Intra-mitochondrial poly(ADP-ribosyl)ation: potential role for alpha-ketoglutarate dehydrogenase (2009), Mitochondrion, 9, 159-164.
[Zuendorf 2009] Zuendorf, G.; Kahlert, S.; Bunik, V.I.; Reiser, G. alpha-Ketoglutarate dehydrogenase contributes to production of reactive oxygen species in glutamate-stimulated hippocampal neurons in situ (2009), Neuroscience, 158, 610-616.
[Araujo 2008] Araujo, W.L.; Nunes-Nesi, A.; Trenkamp, S.; Bunik, V.I.; Fernie, A.R. Inhibition of 2-oxoglutarate dehydrogenase in potato tuber suggests the enzyme is limiting for respiration and confirms its importance in nitrogen assimilation, (2008), Plant Physiol., 148, 1782-1796.
[Gibson 2015] Gibson, G.E.; Xu, H.; Chen, H.L.; Chen, W.; Denton, T.T.; Zhang, S. alpha-Ketoglutarate dehydrogenase complex-dependent succinylation of proteins in neurons and neuronal cell lines (2015), J. Neurochem., 134, 86-96.
[Araujo 2013] Araujo, W.L.; Trofimova, L.; Mkrtchyan, G.; Steinhauser, D.; Krall, L.; Graf, A.; Fernie, A.R.; Bunik, V.I. On the role of the mitochondrial 2-oxoglutarate dehydrogenase complex in amino acid metabolism (2013), Amino Acids, 44, 683-700 .
[Millar 1999] Millar, A.H.; Hill, S.A.; Leaver, C.J. Plant mitochondrial 2-oxoglutarate dehydrogenase complex purification and characterization in potato (1999), Biochem. J., 343 Pt 2, 327-334 .
[Armstrong 2014] Armstrong, C.T.; Anderson, J.L.; Denton, R.M. Studies on the regulation of the human E1 subunit of the 2-oxoglutarate dehydrogenase complex, including the identification of a novel calcium-binding site (2014), Biochem. J., 459, 369-381 .
[Robien 1992] Robien, M.A.; Clore, G.M.; Omichinski, J.G.; Perham, R.N.; Appella, E.; Sakaguchi, K.; Gronenborn, A.M. Three-dimensional solution structure of the E3-binding domain of the dihydrolipoamide succinyltransferase core from the 2-oxoglutarate dehydrogenase multienzyme complex of Escherichia coli (1992), Biochemistry, 31, 3463-3471 .
[Shim 2011] Shim, d.a. .J.; Nemeria, N.S.; Balakrishnan, A.; Patel, H.; Song, J.; Wang, J.; Jordan, F.; Farinas, E.T. Assignment of function to histidines 260 and 298 by engineering the E1 component of the Escherichia coli 2-oxoglutarate dehydrogenase complex; substitutions that lead to acceptance of substrates lacking the 5-carboxyl group (2011), Biochemistry, 50, 7705-7709 .
[Mareck 1986] Mareck, A.; Bessam, H.; Delattre, P.; Foucher, B. Purification of the 2-oxoglutarate dehydrogenase and pyruvate dehydrogenase complexes of Neurospora crassa mitochondria (1986), Biochimie, 68, 1175-1180 .
[Pawelczyk 1992] Pawelczyk, T.; Angielski, S. Effect of ionic strength on the regulatory properties of 2-oxoglutarate dehydrogenase complex (1992), Biochimie, 74, 171-176 .
[Koike 1971] Koike, K.; Tanaka, N.; Hamada, M.; Otsuka, K.; Suematsu, T.; Koike, M. Resolution and reconstitution of pig heart 2-oxoglutarate dehydrogenase complex (1971), J. Biochem., 69, 1143-1147 .
[Koike 2001] Koike, K. Human pyruvate and 2-oxoglutarate dehydrogenase complexes Tissue-specific expression (2001), J. Clin. Biochem. Nutr., 30, 67-77 .
[Strumilo 2015] Strumilo, S.; Bielska, M.; Kazaniecki, L.; Tylicki, A. Kinetic properties of pyruvate dehydrogenase and 2-oxoglutarate dehydrogenase complexes from a new source - the heart of wild boar Sus scrofa (2015), J. Evol. Biochem. Physiol., 51, 438-440 .
[Knapp 1998] Knapp, J.E.; Mitchell, D.T.; Yazdi, M.A.; Ernst, S.R.; Reed, L.J.; Hackert, M.L. Crystal structure of the truncated cubic core component of the Escherichia coli 2-oxoglutarate dehydrogenase multienzyme complex (1998), J. Mol. Biol., 280, 655-668 .
[Bailey 2020] Bailey, P.S.J.; Ortmann, B.M.; Martinelli, A.W.; Houghton, J.W.; Costa, A.S.H.; Burr, S.P.; Antrobus, R.; Frezza, C.; Nathan, J.A. ABHD11 maintains 2-oxoglutarate metabolism by preserving functional lipoylation of the 2-oxoglutarate dehydrogenase complex (2020), Nat. Commun., 11, 4046 .
[Condori-Apfata 2019] Condori-Apfata, J.A.; Batista-Silva, W.; Medeiros, D.B.; Vargas, J.R.; Valente, L.M.L.; Heyneke, E.; Perez-Diaz, J.L.; Fernie, A.R.; Araujo, W.L.; Nunes-Nesi, A. The Arabidopsis E1 subunit of the 2-oxoglutarate dehydrogenase complex modulates plant growth and seed production (2019), Plant Mol. Biol., 101, 183-202 .
[Murphy 2005] Murphy, G.; Jensen, G. Electron cryotomography of the E. coli pyruvate and 2-oxoglutarate dehydrogenase complexes (2005), Structure, 13, 1765-1773 .
[Tsepkova 2017] Tsepkova, P.M.; Artiukhov, A.V.; Boyko, A.I.; Aleshin, V.A.; Mkrtchyan, G.V.; Zvyagintseva, M.A.; Ryabov, S.I.; Ksenofontov, A.L.; Baratova, L.A.; Graf, A.V.; Bunik, V.I. Thiamine induces long-term changes in amino acid profiles and activities of 2-oxoglutarate and 2-oxoadipate dehydrogenases in rat brain (2017), Biochemistry, 82, 723-736 .
[Green 2020] Green, S.R.; Storey, K.B. Regulation of the alpha-ketoglutarate dehydrogenasecomplex during hibernation in a small mammal, the Richardsons ground squirrel (Urocitellus richardsonii) (2020), Biochim. Biophys. Acta Proteins Proteom., 1868, 140448 .
[Lu 2019] Lu, X.; Yang, P.; Zhao, X.; Jiang, M.; Hu, S.; Ouyang, Y.; Zeng, L.; Wu, J. OGDH mediates the inhibition of SIRT5 on cell proliferation and migration of gastric cancer (2019), Exp. Cell Res., 382, 111483 .